SIN3A corepression of STAT3-dependent SOCS3 expression
Organism: Homo sapiens
Type: Gene Ontology causal activity model
In this case there is HDAC1 and HDAC2 who are deacetylasess, but we do not know which one is the actual deacetylase. This model awaits the 'OR' function for enabler. -> We solved this by makignm the parallel aanotation as the literature was conclusive on redundancy of HDAC1 an dHDAC2 in the same complex
We have not captured that this concerns K87 of STAT3. K49 apears to be a minor actylation site and rather a EZH2 dimethylation site K685 appears to regulate STAT3 hpomodimerisation and to be regulated by SIRT1–3 and HDAC6 All appear to be EP300 acetylase targets
Gene products: AGT, EP300, HDAC1, HDAC2, SIN3A, STAT3

Steps, upstream to downstream:
1. protein complex scaffold activity, enabled by SIN3A (part of Sin3-type complex) [direct assay: PMID 22783022]
   occurs in: chromatin [PMID 22783022]
   part of: negative regulation of transcription by RNA polymerase II [PMID 22783022]
   is constitutively upstream of step 3 (HDAC1 protein lysine deacetylase activity) [direct assay: PMID 22783022]; step 2 (HDAC2 protein lysine deacetylase activity) [direct assay: PMID 22783022]

2. protein lysine deacetylase activity, enabled by HDAC2 (part of Sin3-type complex) [direct assay: PMID 21957129, PMID 22783022]
   occurs in: chromatin [PMID 22783022]
   part of: negative regulation of transcription by RNA polymerase II [PMID 22783022]
   directly negatively regulates (-) step 5 (STAT3 DNA-binding transcription activator activity) [direct assay: PMID 21957129, PMID 22783022]

3. protein lysine deacetylase activity, enabled by HDAC1 (part of Sin3-type complex) [direct assay: PMID 21957129, PMID 22783022]
   occurs in: chromatin [PMID 22783022]
   part of: negative regulation of transcription by RNA polymerase II [PMID 22783022]
   directly negatively regulates (-) step 5 (STAT3 DNA-binding transcription activator activity) [direct assay: PMID 21957129, PMID 22783022]

4. protein-lysine-acetyltransferase activity, enabled by EP300 [direct assay: PMID 16285960]
   occurs in: chromatin [PMID 16285960]
   part of: positive regulation of transcription by RNA polymerase II [PMID 16285960]
   directly positively regulates (+) step 5 (STAT3 DNA-binding transcription activator activity) [direct assay: PMID 16285960]

5. DNA-binding transcription activator activity, enabled by STAT3 [direct assay: PMID 22783022]
   input: AGT [PMID 22783022]
   occurs in: chromatin [PMID 22783022]
   part of: negative regulation of transcription by RNA polymerase II [PMID 22783022]